Organism: Shewanella frigidimarina (strain NCIMB 400)

Member: D-alanine--D-alanine ligase, gene ddl (Sfri_2550), UniProt Q080C3, EC 6.3.2.4
  2 D-alanine + ATP = D-alanyl-D-alanine + ADP + phosphate + H(+) [RHEA:11224]
  Cofactors: Mg(2+), Mn(2+)
  Location: Cytoplasm
  Evidence for the pathway: by sequence model
Member: Phospho-N-acetylmuramoyl-pentapeptide-transferase, gene mraY (Sfri_3807), UniProt Q07WI2, EC 2.7.8.13
  UDP-N-acetyl-alpha-D-muramoyl-L-alanyl-gamma-D-glutamyl-meso-2,6-diaminopimeloyl-D-alanyl-D-alanine + di-trans,octa-cis-undecaprenyl phosphate = di-trans,octa-cis-undecaprenyl diphospho-N-acetyl-alpha-D-muramoyl-L-alanyl-D-glutamyl-meso-2,6-diaminopimeloyl-D-alanyl-D-alanine + UMP [RHEA:28386]
  Cofactors: Mg(2+)
  Location: Cell inner membrane; Multi-pass membrane protein
  Function: Catalyzes the initial step of the lipid cycle reactions in the biosynthesis of the cell wall peptidoglycan: transfers peptidoglycan precursor phospho-MurNAc-pentapeptide from UDP-MurNAc-pentapeptide onto the lipid carrier undecaprenyl phosphate, yielding undecaprenyl-pyrophosphoryl-MurNAc-pentapeptide, known as lipid I.
  Evidence for the pathway: by sequence model
Member: Biosynthetic peptidoglycan transglycosylase, gene mtgA (Sfri_3569), UniProt Q07X68, EC 2.4.99.28
  [GlcNAc-(1->4)-Mur2Ac(oyl-L-Ala-gamma-D-Glu-L-Lys-D-Ala-D-Ala)](n)-di-trans,octa-cis-undecaprenyl diphosphate + beta-D-GlcNAc-(1->4)-Mur2Ac(oyl-L-Ala-gamma-D-Glu-L-Lys-D-Ala-D-Ala)-di-trans,octa-cis-undecaprenyl diphosphate = [GlcNAc-(1->4)-Mur2Ac(oyl-L-Ala-gamma-D-Glu-L-Lys-D-Ala-D-Ala)](n+1)-di-trans,octa-cis-undecaprenyl diphosphate + di-trans,octa-cis-undecaprenyl diphosphate + H(+) [RHEA:23708]
  Location: Cell inner membrane; Single-pass membrane protein
  Evidence for the pathway: by sequence model
Member: UDP-N-acetylglucosamine 1-carboxyvinyltransferase, gene murA (Sfri_3364), UniProt Q07XR4, EC 2.5.1.7
  phosphoenolpyruvate + UDP-N-acetyl-alpha-D-glucosamine = UDP-N-acetyl-3-O-(1-carboxyvinyl)-alpha-D-glucosamine + phosphate [RHEA:18681]
  Location: Cytoplasm
  Function: Cell wall formation. Adds enolpyruvyl to UDP-N-acetylglucosamine.
  Evidence for the pathway: by sequence model
Member: UDP-N-acetylmuramate--L-alanine ligase, gene murC (Sfri_3803), UniProt Q07WI6, EC 6.3.2.8
  UDP-N-acetyl-alpha-D-muramate + L-alanine + ATP = UDP-N-acetyl-alpha-D-muramoyl-L-alanine + ADP + phosphate + H(+) [RHEA:23372]
  Location: Cytoplasm
  Evidence for the pathway: by sequence model
Member: UDP-N-acetylglucosamine--N-acetylmuramyl-(pentapeptide) pyrophosphoryl-undecaprenol N-acetylglucosamine transferase, gene murG (Sfri_3804), UniProt Q07WI5, EC 2.4.1.227
  di-trans,octa-cis-undecaprenyl diphospho-N-acetyl-alpha-D-muramoyl-L-alanyl-D-glutamyl-meso-2,6-diaminopimeloyl-D-alanyl-D-alanine + UDP-N-acetyl-alpha-D-glucosamine = di-trans,octa-cis-undecaprenyl diphospho-[N-acetyl-alpha-D-glucosaminyl-(1->4)]-N-acetyl-alpha-D-muramoyl-L-alanyl-D-glutamyl-meso-2,6-diaminopimeloyl-D-alanyl-D-alanine + UDP + H(+) [RHEA:31227]
  Location: Cell inner membrane; Peripheral membrane protein; Cytoplasmic side
  Evidence for the pathway: by sequence model
Member: Glutamate racemase, gene murI (Sfri_0126), UniProt Q089S6, EC 5.1.1.3
  L-glutamate = D-glutamate [RHEA:12813]
  Evidence for the pathway: by sequence model

Pathway: peptidoglycan biosynthesis (cell wall biogenesis) in Shewanella frigidimarina (strain NCIMB 400).
